RCVRN (recoverin)
Signalling relations curated in SPIKE. Organism: Homo sapiens.

- Interacts with: GRK2 (IP) [PMID 16713569]; GRK6 (IP) [PMID 16713569]; GRK5 (IP) [PMID 16713569]; CAV1 (IP) [PMID 16713569]; GRK1 (IP) [PMID 16713569]; PQBP1 (IP) [PMID 16713569]